Pathway figure: Common mechanisms for PLCE regulation of CICR in cardiac myocytes and pancreatic B cells downstream of Gs-coupled receptors
Paper: Role of phospholipase Cε in physiological phosphoinositide signaling networks. Alan V. Smrcka, et al. Cell Signal. ;24(6):1333-1343. PMC3325758, F2

Caption: Common mechanisms for PLCε regulation of CICR in cardiac myocytes and pancreatic β cells downstream of Gs-coupled receptors. A) Common upstream components regulate of PLCε by Gs coupled receptors in adult cardiac myocytes and isolated pancreatic β cells [,]. B) Signaling downstream of PLCε. In red are components found to be involved in regulation of CICR in both cardiac myocytes and pancreatic β cells [,]. An alternative pathway has also been proposed and is depicted in black and may operate in β cells as well [].
